Galactose metabolism (KEGG pathway; reactions matched in BKMS-react)

1. UDP-alpha-D-glucose = UDP-alpha-D-galactose
   enzyme: UDP-glucosamine 4-epimerase (EC 5.1.3.16); UDP-glucose 4-epimerase (EC 5.1.3.2) [Homo sapiens GALE; Mus musculus Gale; Saccharomyces cerevisiae S288C GAL10; Escherichia coli K-12 galE; Arabidopsis thaliana UGE1, UGE2, UGE3, UGE4, UGE5; Bacillus subtilis subsp. subtilis str. 168 galE]; UDP-N-acetylglucosamine 4-epimerase (EC 5.1.3.7) [Homo sapiens GALE; Mus musculus Gale; Bacillus subtilis subsp. subtilis str. 168 galE]
   note: natural substrates
   ids: KEGG R00291; MetaCyc UDPGLUCEPIM-RXN; SABIO-RK 70,8974; BRENDA BR195
2. UDP-alpha-D-glucose + alpha-D-galactose 1-phosphate = alpha-D-glucose 1-phosphate + UDP-alpha-D-galactose
   enzyme: UDP-glucose-hexose-1-phosphate uridylyltransferase (EC 2.7.7.12) [Homo sapiens GALT; Mus musculus Galt; Saccharomyces cerevisiae S288C GAL7; Escherichia coli K-12 galT; Bacillus subtilis subsp. subtilis str. 168 galT]
   note: natural substrates
   ids: KEGG R00955; MetaCyc GALACTURIDYLYLTRANS-RXN; SABIO-RK 1268,8526; BRENDA BR47861,BS410564
3. UDP-alpha-D-galactopyranose = UDP-alpha-D-galactofuranose
   enzyme: UDP-galactopyranose mutase (EC 5.4.99.9) [Escherichia coli K-12 glf]
   note: natural substrates
   ids: KEGG R00505; MetaCyc GALPMUT-RXN; BRENDA BR256
4. alpha-D-galactosyl-(1->3)-1D-myo-inositol + raffinose = myo-inositol + stachyose
   enzyme: galactinol-raffinose galactosyltransferase (EC 2.4.1.67)
   note: natural substrates
   ids: KEGG R03418,R06042; MetaCyc 2.4.1.67-RXN; SABIO-RK 3217; BRENDA BR47524
5. alpha-D-galactosyl-(1->3)-1D-myo-inositol + sucrose = myo-inositol + raffinose
   enzyme: galactinol-sucrose galactosyltransferase (EC 2.4.1.82) [Arabidopsis thaliana RFS1, RFS2, RFS4, RFS5, RFS6]
   note: natural substrates
   ids: KEGG R02411,R06071; MetaCyc 2.4.1.82-RXN; SABIO-RK 2349; BRENDA BR47525
6. ATP + alpha-D-galactose = ADP + alpha-D-galactose 1-phosphate
   enzyme: N-acetylgalactosamine kinase (EC 2.7.1.157) [Homo sapiens GALK2; Mus musculus Galk2]; N-acetylhexosamine 1-kinase (EC 2.7.1.162); galactokinase (EC 2.7.1.6) [Homo sapiens GALK1; Mus musculus Galk1; Saccharomyces cerevisiae S288C GAL1; Escherichia coli K-12 galK; Arabidopsis thaliana GAL1; Bacillus subtilis subsp. subtilis str. 168 galK]
   note: natural substrates
   ids: KEGG R01092; MetaCyc GALACTOKIN-RXN; SABIO-RK 1354; BRENDA BR47790,BS357670,BS376316
7. UTP + alpha-D-galactose 1-phosphate = diphosphate + UDP-alpha-D-galactose
   enzyme: UTP-hexose-1-phosphate uridylyltransferase (EC 2.7.7.10); UTP-monosaccharide-1-phosphate uridylyltransferase (EC 2.7.7.64) [Arabidopsis thaliana USP]; UTP-glucose-1-phosphate uridylyltransferase (EC 2.7.7.9) [Homo sapiens UGP2; Mus musculus Ugp2; Saccharomyces cerevisiae S288C UGP1, YHL012W; Escherichia coli K-12 galF, galU; Arabidopsis thaliana GLCNAC1PUT2, UGP1, UGP2, UGP3; Bacillus subtilis subsp. subtilis str. 168 gtaB, yngB, ytdA]
   note: natural substrates
   ids: KEGG R00502; MetaCyc UTPHEXPURIDYLYLTRANS-RXN; SABIO-RK 932; BRENDA BR47859,BS385894
8. UTP + alpha-D-glucose 1-phosphate = diphosphate + UDP-glucose
   enzyme: UDP-N-acetylglucosamine diphosphorylase (EC 2.7.7.23) [Homo sapiens UAP1; Mus musculus Uap1; Saccharomyces cerevisiae S288C QRI1; Escherichia coli K-12 glmU; Arabidopsis thaliana GLCNAC1PUT1, GLCNAC1PUT2; Bacillus subtilis subsp. subtilis str. 168 glmU]; glucose-1-phosphate thymidylyltransferase (EC 2.7.7.24) [Escherichia coli K-12 rfbA, rffH; Bacillus subtilis subsp. subtilis str. 168 rmlA]; nucleoside-triphosphate-aldose-1-phosphate nucleotidyltransferase (EC 2.7.7.28); glucose-1-phosphate cytidylyltransferase (EC 2.7.7.33) [Bacillus subtilis subsp. subtilis str. 168 yfnH]; glucuronate-1-phosphate uridylyltransferase (EC 2.7.7.44); UTP-monosaccharide-1-phosphate uridylyltransferase (EC 2.7.7.64) [Arabidopsis thaliana USP]; UDP-N-acetylgalactosamine diphosphorylase (EC 2.7.7.83) [Homo sapiens UAP1; Mus musculus Uap1; Arabidopsis thaliana GLCNAC1PUT1, GLCNAC1PUT2]; UTP-glucose-1-phosphate uridylyltransferase (EC 2.7.7.9) [Homo sapiens UGP2; Mus musculus Ugp2; Saccharomyces cerevisiae S288C UGP1, YHL012W; Escherichia coli K-12 galF, galU; Arabidopsis thaliana GLCNAC1PUT2, UGP1, UGP2, UGP3; Bacillus subtilis subsp. subtilis str. 168 gtaB, yngB, ytdA]
   note: UDP-sugar pyrophosphorylase; natural substrates
   ids: KEGG R00289,R08845; MetaCyc GLUC1PURIDYLTRANS-RXN; SABIO-RK 68,8973; BRENDA BR47905,BR48768,BS383404
9. UTP + D-tagatose 6-phosphate = UDP + D-tagatose 1,6-bisphosphate
   enzyme: 6-phosphofructokinase (EC 2.7.1.11) [Homo sapiens PFKL, PFKM, PFKP; Mus musculus Pfkl, Pfkm, Pfkp; Saccharomyces cerevisiae S288C PFK1, PFK2; Escherichia coli K-12 pfkA, pfkB; Arabidopsis thaliana PFK1, PFK2, PFK3, PFK4, PFK5, PFK6, PFK7; Bacillus subtilis subsp. subtilis str. 168 pfkA]; tagatose-6-phosphate kinase (EC 2.7.1.144)
   note: natural substrates
   ids: KEGG R03238; BRENDA BS357291
10. lactose 6-phosphate + H2O = D-glucose + D-galactose 6-phosphate
   enzyme: 6-phospho-beta-galactosidase (EC 3.2.1.85)
   note: natural substrates
   ids: KEGG R03256,R06110; MetaCyc LACTOSE6P-HYDROXY-RXN; BRENDA BS392449
11. galactitol + NAD+ = D-tagatose + NADH + H+
   enzyme: L-iditol 2-dehydrogenase (EC 1.1.1.14) [Homo sapiens SORD; Mus musculus Sord; Bacillus subtilis subsp. subtilis str. 168 gutB]; galactitol 2-dehydrogenase (EC 1.1.1.16); galactitol 2-dehydrogenase (L-tagatose-forming) (EC 1.1.1.406)
   note: natural substrates
   ids: KEGG R02928; BRENDA BR36699
12. Galactitol + Protein N(pi)-phospho-L-histidine <=> Galactitol 1-phosphate + Protein histidine
   enzyme: protein-Npi-phosphohistidine-galactitol phosphotransferase (EC 2.7.1.200) [Escherichia coli K-12 gatB]
   note: natural substrates
   ids: KEGG R05570
13. galactinol + H2O = alpha-D-galactopyranose + myoinositol
   enzyme: galactinol-raffinose galactosyltransferase (EC 2.4.1.67); galactinol-sucrose galactosyltransferase (EC 2.4.1.82) [Arabidopsis thaliana RFS1, RFS2, RFS4, RFS5, RFS6]; alpha-galactosidase (EC 3.2.1.22) [Homo sapiens GLA, MYORG; Mus musculus Gla, Myorg; Escherichia coli K-12 melA; Arabidopsis thaliana AGAL1, AGAL2, AGAL3; Bacillus subtilis subsp. subtilis str. 168 melA]
   note: natural substrates
   ids: KEGG R01194,R06093; BRENDA BS115542,BS355110
14. ITP + D-tagatose 6-phosphate = IDP + D-tagatose 1,6-bisphosphate
   enzyme: 6-phosphofructokinase (EC 2.7.1.11) [Homo sapiens PFKL, PFKM, PFKP; Mus musculus Pfkl, Pfkm, Pfkp; Saccharomyces cerevisiae S288C PFK1, PFK2; Escherichia coli K-12 pfkA, pfkB; Arabidopsis thaliana PFK1, PFK2, PFK3, PFK4, PFK5, PFK6, PFK7; Bacillus subtilis subsp. subtilis str. 168 pfkA]; tagatose-6-phosphate kinase (EC 2.7.1.144)
   note: natural substrates
   ids: KEGG R03239; BRENDA BS357292
15. CTP + D-tagatose 6-phosphate = CDP + D-tagatose 1,6-bisphosphate
   enzyme: 6-phosphofructokinase (EC 2.7.1.11) [Homo sapiens PFKL, PFKM, PFKP; Mus musculus Pfkl, Pfkm, Pfkp; Saccharomyces cerevisiae S288C PFK1, PFK2; Escherichia coli K-12 pfkA, pfkB; Arabidopsis thaliana PFK1, PFK2, PFK3, PFK4, PFK5, PFK6, PFK7; Bacillus subtilis subsp. subtilis str. 168 pfkA]; tagatose-6-phosphate kinase (EC 2.7.1.144)
   note: natural substrates
   ids: KEGG R03237; BRENDA BS357293
16. Protein N(pi)-phospho-L-histidine + Lactose <=> Protein histidine + Lactose 6'-phosphate
   enzyme: protein-Npi-phosphohistidine-lactose phosphotransferase (EC 2.7.1.207)
   note: natural substrates
   ids: KEGG R04393,R06237; SABIO-RK 10133
17. N-Acetyl-D-galactosamine + Protein N(pi)-phospho-L-histidine <=> N-Acetyl-D-galactosamine 6-phosphate + Protein histidine
   enzyme:  (EC 2.7.1)
   note: natural substrates
   ids: KEGG R08366
18. D-Galactosamine + Protein N(pi)-phospho-L-histidine <=> D-Galactosamine 6-phosphate + Protein histidine
   enzyme:  (EC 2.7.1)
   note: natural substrates
   ids: KEGG R08367
19. D-Galactose + Oxygen + H2O <=> D-Galactonate + Hydrogen peroxide
   enzyme: galactose oxidase (EC 1.1.3.9)
   note: natural substrates
   ids: KEGG R01098
20. 3-beta-D-Galactosyl-sn-glycerol + H2O <=> D-Galactose + Glycerol
   enzyme: alpha-galactosidase (EC 3.2.1.22) [Homo sapiens GLA, MYORG; Mus musculus Gla, Myorg; Escherichia coli K-12 melA; Arabidopsis thaliana AGAL1, AGAL2, AGAL3; Bacillus subtilis subsp. subtilis str. 168 melA]
   note: natural substrates
   ids: KEGG R01104
21. Epimelibiose + H2O <=> D-Mannose + D-Galactose
   enzyme: alpha-galactosidase (EC 3.2.1.22) [Homo sapiens GLA, MYORG; Mus musculus Gla, Myorg; Escherichia coli K-12 melA; Arabidopsis thaliana AGAL1, AGAL2, AGAL3; Bacillus subtilis subsp. subtilis str. 168 melA]
   note: natural substrates
   ids: KEGG R01329
22. Melibiitol + H2O <=> D-Sorbitol + D-Galactose
   enzyme: alpha-galactosidase (EC 3.2.1.22) [Homo sapiens GLA, MYORG; Mus musculus Gla, Myorg; Escherichia coli K-12 melA; Arabidopsis thaliana AGAL1, AGAL2, AGAL3; Bacillus subtilis subsp. subtilis str. 168 melA]
   note: natural substrates
   ids: KEGG R02926
23. UDP-alpha-D-galactose + D-glucose = UDP + lactose
   enzyme: lactose synthase (EC 2.4.1.22) [Homo sapiens B4GALT1, B4GALT2; Mus musculus B4galt1, B4galt2]; beta-N-acetylglucosaminylglycopeptide beta-1,4-galactosyltransferase (EC 2.4.1.38) [Homo sapiens B4GALT1, B4GALT2, B4GALT3; Mus musculus B4galt1, B4galt2, B4galt3]; N-acetyllactosamine synthase (EC 2.4.1.90) [Homo sapiens B4GALT1, B4GALT2, B4GALT3, B4GALT4; Mus musculus B4galt1, B4galt2, B4galt3, B4galt4]
   note: natural substrates
   ids: KEGG R00503,R06067; MetaCyc LACTOSE-SYNTHASE-RXN; SABIO-RK 9023; BRENDA BR44196
24. UDP-alpha-D-galactose + myo-inositol = UDP + O-alpha-D-galactosyl-(1->3)-1D-myo-inositol
   enzyme: inositol 3-alpha-galactosyltransferase (EC 2.4.1.123) [Arabidopsis thaliana GOLS1, GOLS2, GOLS3, GOLS4, GOLS5, GOLS6, GOLS7, GOLS10]
   note: natural substrates
   ids: KEGG R01192,R06214; MetaCyc 2.4.1.123-RXN; BRENDA BR47555
25. UDP-alpha-D-galactose + Galactan <=> Galactan + UDP
   enzyme:  (EC 2.4.1)
   note: natural substrates
   ids: KEGG R00506
26. alpha-D-glucose 1-phosphate = alpha-D-glucose 6-phosphate
   enzyme: phosphoglucosamine mutase (EC 5.4.2.10) [Escherichia coli K-12 glmM; Bacillus subtilis subsp. subtilis str. 168 glmM]; phosphoglucomutase (alpha-D-glucose-1,6-bisphosphate-dependent) (EC 5.4.2.2) [Homo sapiens PGM1, PGM2; Mus musculus Pgm1, Pgm2; Saccharomyces cerevisiae S288C PGM1, PGM2; Escherichia coli K-12 pgm; Arabidopsis thaliana At1g23190, At1g70730, PGMP; Bacillus subtilis subsp. subtilis str. 168 pgcA]; phosphoacetylglucosamine mutase (EC 5.4.2.3) [Homo sapiens PGM3; Mus musculus Pgm3; Saccharomyces cerevisiae S288C PCM1; Arabidopsis thaliana DRT101]; phosphoglucomutase (glucose-cofactor) (EC 5.4.2.5); beta-Phosphoglucomutase (EC 5.4.2.6) [Escherichia coli K-12 ycjU; Bacillus subtilis subsp. subtilis str. 168 yvdM]; phosphomannomutase (EC 5.4.2.8) [Homo sapiens PMM1, PMM2; Mus musculus Pmm1, Pmm2; Saccharomyces cerevisiae S288C SEC53; Escherichia coli K-12 manB; Arabidopsis thaliana PMM]
   note: natural substrates
   ids: KEGG R00959; SABIO-RK 11,9261; BRENDA BS1161
27. stachyose + H2O = raffinose + D-galactose
   enzyme: alpha-galactosidase (EC 3.2.1.22) [Homo sapiens GLA, MYORG; Mus musculus Gla, Myorg; Escherichia coli K-12 melA; Arabidopsis thaliana AGAL1, AGAL2, AGAL3; Bacillus subtilis subsp. subtilis str. 168 melA]; beta-fructofuranosidase (EC 3.2.1.26) [Saccharomyces cerevisiae S288C SUC2; Arabidopsis thaliana CINV1, CINV2, CWINV1, CWINV2, CWINV4, CWINV5, BFRUCT3, BFRUCT4, INVA, INVB, INVC, INVD; Bacillus subtilis subsp. subtilis str. 168 sacA]
   note: α-galactosidase catalyzes the hydrolysis of terminal, non-reducing α-D-galactose residues in α-D-galactosides, including galactose oligosaccharides, galactomannans and galactolipids. It also hydrolyses α-D-fucosides.; natural substrates
   ids: KEGG R03634,R06152; MetaCyc RXN-11501; SABIO-RK 3416; BRENDA BS382829
28. Stachyose + H2O <=> D-Gal alpha 1->6D-Gal alpha 1->6D-Glucose + D-Fructose
   enzyme: beta-fructofuranosidase (EC 3.2.1.26) [Saccharomyces cerevisiae S288C SUC2; Arabidopsis thaliana CINV1, CINV2, CWINV1, CWINV2, CWINV4, CWINV5, BFRUCT3, BFRUCT4, INVA, INVB, INVC, INVD; Bacillus subtilis subsp. subtilis str. 168 sacA]
   note: natural substrates
   ids: KEGG R03635
29. raffinose + H2O = sucrose + alpha-D-galactopyranose
   enzyme:  (EC 3.2.1); alpha-galactosidase (EC 3.2.1.22) [Homo sapiens GLA, MYORG; Mus musculus Gla, Myorg; Escherichia coli K-12 melA; Arabidopsis thaliana AGAL1, AGAL2, AGAL3; Bacillus subtilis subsp. subtilis str. 168 melA]
   note: natural substrates
   ids: KEGG R01103,R06070; MetaCyc RXN-11502; SABIO-RK 1364; BRENDA BR19209,BS115543
30. raffinose + H2O = beta-D-fructose + melibiose
   enzyme: beta-fructofuranosidase (EC 3.2.1.26) [Saccharomyces cerevisiae S288C SUC2; Arabidopsis thaliana CINV1, CINV2, CWINV1, CWINV2, CWINV4, CWINV5, BFRUCT3, BFRUCT4, INVA, INVB, INVC, INVD; Bacillus subtilis subsp. subtilis str. 168 sacA]; levansucrase (EC 2.4.1.10) [Bacillus subtilis subsp. subtilis str. 168 sacB]
   note: natural substrates
   ids: KEGG R02410,R06100; SABIO-RK 2348; BRENDA BS374537,BS380739
31. D-tagatose 1,6-bisphosphate = glycerone phosphate + D-glyceraldehyde 3-phosphate
   enzyme: fructose-bisphosphate aldolase (EC 4.1.2.13) [Homo sapiens ALDOA, ALDOB, ALDOC; Mus musculus Aldoa, Aldob, Aldoc; Saccharomyces cerevisiae S288C FBA1; Escherichia coli K-12 fbaB, fbaA; Arabidopsis thaliana FBA4, FBA5, FBA6, FBA7, FBA8, FBA1, FBA2, FBA3; Bacillus subtilis subsp. subtilis str. 168 fbaA]; tagatose-bisphosphate aldolase (EC 4.1.2.40) [Escherichia coli K-12 gatY, kbaY]
   note: natural substrates
   ids: KEGG R01069; MetaCyc TAGAALDOL-RXN; SABIO-RK 1339; BRENDA BR372
32. D-Galactose 6-phosphate = D-tagatose 6-phosphate
   enzyme: galactose-6-phosphate isomerase (EC 5.3.1.26)
   note: natural substrates
   ids: KEGG R03240; MetaCyc LACTOSE-6-PHOSPHATE-ISOMERASE-RXN; SABIO-RK 559; BRENDA BR233
33. ATP + D-tagatose = ADP + D-tagatose 6-phosphate
   enzyme: tagatose kinase (EC 2.7.1.101)
   note: natural substrates
   ids: KEGG R02927; BRENDA BR47715
34. galactitol 1-phosphate + NAD+ = D-tagatose 6-phosphate + NADH + H+
   enzyme: galactitol-1-phosphate 5-dehydrogenase (EC 1.1.1.251) [Escherichia coli K-12 gatD]
   note: natural substrates
   ids: KEGG R05571; BRENDA BR920
35. N-acetyl-D-galactosamine 6-phosphate + H2O = D-galactosamine 6-phosphate + acetate
   enzyme: N-acetylglucosamine-6-phosphate deacetylase (EC 3.5.1.25) [Homo sapiens AMDHD2; Mus musculus Amdhd2; Escherichia coli K-12 nagA; Bacillus subtilis subsp. subtilis str. 168 nagA]
   note: natural substrates
   ids: KEGG R05168; MetaCyc 3.5.1.80-RXN; BRENDA BS392700
36. D-Galactosamine 6-phosphate + H2O <=> D-Tagatose 6-phosphate + Ammonia
   enzyme:  (EC 3.5.99)
   note: D-galactosamine 6-phosphate deaminase/isomerase; natural substrates
   ids: KEGG R08365; MetaCyc RXN-13548
37. D-galactonate = 2-dehydro-3-deoxy-D-galactonate + H2O
   enzyme: gluconate/galactonate dehydratase (EC 4.2.1.140); gluconate dehydratase (EC 4.2.1.39); galactonate dehydratase (EC 4.2.1.6) [Escherichia coli K-12 dgoD]
   note: natural substrates
   ids: KEGG R03033; MetaCyc GALACTONDEHYDRAT-RXN; SABIO-RK 2882; BRENDA BR3401
38. D-galactose + NADP+ = D-galactono-1,5-lactone + NADPH + H+
   enzyme: glucose 1-dehydrogenase (NADP+) (EC 1.1.1.119) [Homo sapiens DHDH; Mus musculus Dhdh]; galactose 1-dehydrogenase (NADP+) (EC 1.1.1.120) [Homo sapiens DHDH; Mus musculus Dhdh]; D-xylose 1-dehydrogenase (NADP+, D-xylono-1,5-lactone-forming) (EC 1.1.1.179) [Homo sapiens DHDH; Mus musculus Dhdh]; aldose 1-dehydrogenase [NAD(P)+] (EC 1.1.1.359); glucose/galactose 1-dehydrogenase (EC 1.1.1.360); glucose 1-dehydrogenase [NAD(P)+] (EC 1.1.1.47) [Homo sapiens H6PD; Mus musculus H6pd; Escherichia coli K-12 ygfF; Bacillus subtilis subsp. subtilis str. 168 ycdF, gdh]; D-galactose 1-dehydrogenase (EC 1.1.1.48); trans-1,2-dihydrobenzene-1,2-diol dehydrogenase (EC 1.3.1.20) [Homo sapiens AKR1C1, AKR1C2, DHDH; Mus musculus Dhdh]
   note: NAD+ (ec 1.1.1.48, see R08544); A zinc protein. The enzyme from the archaeon |FRAME: TAX-82076| is involved in glucose and galactose catabolism via the nonphosphorylative variant of the Entner-Doudoroff pathway. It shows 20-fold higher activity with NADP+ compared tor NAD+. The oxidation of D-glucose and D-galactose is catalysed at a comparable rate (cf. |FRAME: EC-1.1.1.119 "EC 1.1.1.119, glucose 1-dehydrogenase (NADP+)"| and |FRAME: EC-1.1.1.120 "EC 1.1.1.120, galactose 1-dehydrogenase (NADP+)"|).; natural substrates
   ids: KEGG R01096; MetaCyc GALACTOSE-1-DEHYDROGENASE-NADP+-RXN,RXN-14234; SABIO-RK 1358; BRENDA BR29186,BS187109,BS187110
39. D-galactose + NAD+ = D-galactono-1,4-lactone + NADH + H+
   enzyme: glucose 1-dehydrogenase (NAD+) (EC 1.1.1.118); galactose 1-dehydrogenase (NADP+) (EC 1.1.1.120) [Homo sapiens DHDH; Mus musculus Dhdh]; aldose 1-dehydrogenase (NAD+) (EC 1.1.1.121); D-threo-aldose 1-dehydrogenase (EC 1.1.1.122) [Homo sapiens HSD17B14; Mus musculus Hsd17b14]; aldose 1-dehydrogenase [NAD(P)+] (EC 1.1.1.359); L-arabinose 1-dehydrogenase [NAD(P)+] (EC 1.1.1.376); glucose 1-dehydrogenase [NAD(P)+] (EC 1.1.1.47) [Homo sapiens H6PD; Mus musculus H6pd; Escherichia coli K-12 ygfF; Bacillus subtilis subsp. subtilis str. 168 ycdF, gdh]; D-galactose 1-dehydrogenase (EC 1.1.1.48)
   note: possibly two-step reaction (R08544+intramolecular rearrangement); natural substrates
   ids: KEGG R01094,R08544; MetaCyc GALACTODEHYDROG-RXN,RXN-14234_WOP; SABIO-RK 1356,7820; BRENDA BR29311,BS187080,BS460837
40. D-galactose + NADPH = dulcitol + NADP+
   enzyme: no enzyme assigned; glucuronate reductase (EC 1.1.1.19) [Homo sapiens AKR1A1; Mus musculus Akr1a1]; alcohol dehydrogenase (NADP+) (EC 1.1.1.2) [Homo sapiens AKR1A1, AKR7A3; Mus musculus Akr1a1; Saccharomyces cerevisiae S288C ADH6, ADH7, YPR1; Escherichia coli K-12 ahr, dkgA, dkgB, gpr, yahK, yeaE, yqhD]; aldose reductase (EC 1.1.1.21) [Homo sapiens AKR1B1; Mus musculus Akr1b7, Akr1b8, Akr1b1; Saccharomyces cerevisiae S288C GRE3]; D-xylose reductase [NAD(P)H] (EC 1.1.1.307); D-xylose reductase (NADPH) (EC 1.1.1.431) [Saccharomyces cerevisiae S288C GRE3]
   note: NADH (see R01093); natural substrates
   ids: KEGG R01095; MetaCyc RXN-12078; SABIO-RK 1357,14995; BRENDA BS187758
41. D-galactose + NADH = dulcitol + NAD+
   enzyme: L-iditol 2-dehydrogenase (EC 1.1.1.14) [Homo sapiens SORD; Mus musculus Sord; Bacillus subtilis subsp. subtilis str. 168 gutB]; aldose reductase (EC 1.1.1.21) [Homo sapiens AKR1B1; Mus musculus Akr1b7, Akr1b8, Akr1b1; Saccharomyces cerevisiae S288C GRE3]; mannitol dehydrogenase (EC 1.1.1.255)
   note: NADPH (see R01095); natural substrates
   ids: KEGG R01093; SABIO-RK 1355; BRENDA BS187758_WOP
42. D-galactose + NADP+ = D-galactono-1,4-lactone + NADPH + H+
   enzyme: galactose 1-dehydrogenase (NADP+) (EC 1.1.1.120) [Homo sapiens DHDH; Mus musculus Dhdh]; D-xylose 1-dehydrogenase (NADP+, D-xylono-1,5-lactone-forming) (EC 1.1.1.179) [Homo sapiens DHDH; Mus musculus Dhdh]; L-arabinose 1-dehydrogenase [NAD(P)+] (EC 1.1.1.376); D-galactose 1-dehydrogenase (EC 1.1.1.48)
   note: NAD+ (ec 1.1.1.48, see R01094)   possibly two-step reaction (R01096+intramolecular rearrangement); natural substrates
   ids: KEGG R01097; SABIO-RK 1359; BRENDA BS451053
43. lactose + H2O = D-galactose + D-glucose
   enzyme: lactase (EC 3.2.1.108) [Homo sapiens LCT]; beta-glucosidase (EC 3.2.1.21) [Homo sapiens GBA3; Escherichia coli K-12 bglX; Arabidopsis thaliana BGLU1, BGLU2, BGLU3, BGLU4, BGLU5, BGLU6, BGLU7, BGLU8, BGLU9, BGLU10, BGLU11, BGLU12]; alpha-galactosidase (EC 3.2.1.22) [Homo sapiens GLA, MYORG; Mus musculus Gla, Myorg; Escherichia coli K-12 melA; Arabidopsis thaliana AGAL1, AGAL2, AGAL3; Bacillus subtilis subsp. subtilis str. 168 melA]; beta-galactosidase (EC 3.2.1.23) [Homo sapiens GLB1, GLB1L, GLB1L2, GLB1L3; Mus musculus Glb1, Glb1l, Glb1l2, Glb1l3; Escherichia coli K-12 ebgA, lacZ; Arabidopsis thaliana BGAL10, BGAL11, BGAL12, BGAL13, BGAL14, BGAL15, BGAL16, BGAL17, BGAL1, BGAL2, BGAL3, BGAL4; Bacillus subtilis subsp. subtilis str. 168 yesZ, ganA]; beta-D-fucosidase (EC 3.2.1.38); glycosylceramidase (EC 3.2.1.62) [Homo sapiens LCT]; 6-phospho-beta-galactosidase (EC 3.2.1.85); Sulfolobus solfataricus beta-glycosidase (EC 3.2.1.B26); Pyrococcus furiosus beta-glycosidase (EC 3.2.1.B28); Sulfolobus shibatae beta-glycosidase (EC 3.2.1.B33); Sulfolobus acidocaldarius beta-glycosidase (EC 3.2.1.B34); phloretin hydrolase (EC 3.7.1.4)
   note: natural substrates
   ids: KEGG R01100,R01678,R06098,R06114; MetaCyc BETAGALACTOSID-RXN; SABIO-RK 46,9724; BRENDA BR29501,BS140055,BS373672,BS373673,BS452758
44. Galactan + H2O <=> D-Galactose + Galactan
   enzyme: beta-galactosidase (EC 3.2.1.23) [Homo sapiens GLB1, GLB1L, GLB1L2, GLB1L3; Mus musculus Glb1, Glb1l, Glb1l2, Glb1l3; Escherichia coli K-12 ebgA, lacZ; Arabidopsis thaliana BGAL10, BGAL11, BGAL12, BGAL13, BGAL14, BGAL15, BGAL16, BGAL17, BGAL1, BGAL2, BGAL3, BGAL4; Bacillus subtilis subsp. subtilis str. 168 yesZ, ganA]
   note: natural substrates
   ids: KEGG R01105
45. alpha-D-glucose 6-phosphate + H2O = alpha-D-glucose + phosphate
   enzyme: glucose-1-phosphatase (EC 3.1.3.10) [Escherichia coli K-12 agp, yihX]; FMN hydrolase (EC 3.1.3.102) [Arabidopsis thaliana FHY1, FHY]; acid phosphatase (EC 3.1.3.2) [Homo sapiens ACP7, ACP5, ACP1, ACP2, ACP3; Mus musculus Acp7, Acp5, Acp1, Acp2, Acp3; Saccharomyces cerevisiae S288C PHO3, PHO5, PHO11, PHO12, DIA3, LTP1; Escherichia coli K-12 aphA; Arabidopsis thaliana PAP10, PAP11, PAP12, PAP13, PAP15, PAP17, PAP18, PAP19, PAP20, PAP21, PAP22, PAP23]; sugar-terminal-phosphatase (EC 3.1.3.58); glucose-6-phosphatase (EC 3.1.3.9) [Homo sapiens G6PC1, G6PC2, G6PC3; Mus musculus G6pc1, G6pc2, G6pc3]
   note: natural substrates
   ids: KEGG R01788; MetaCyc RXN-15312; BRENDA BS364512,BS415590
46. D-Gal alpha 1->6D-Gal alpha 1->6D-Glucose + H2O <=> D-Galactose + Melibiose
   enzyme: alpha-galactosidase (EC 3.2.1.22) [Homo sapiens GLA, MYORG; Mus musculus Gla, Myorg; Escherichia coli K-12 melA; Arabidopsis thaliana AGAL1, AGAL2, AGAL3; Bacillus subtilis subsp. subtilis str. 168 melA]
   note: natural substrates
   ids: KEGG R05549
47. sucrose + H2O = D-fructose + alpha-D-glucose
   enzyme: oligo-1,6-glucosidase (EC 3.2.1.10) [Homo sapiens SI; Mus musculus Sis; Saccharomyces cerevisiae S288C IMA2, IMA5, IMA3, IMA1, IMA4; Bacillus subtilis subsp. subtilis str. 168 malL, ycdG, yugT]; fructan beta-(2,1)-fructosidase (EC 3.2.1.153); fructan beta-(2,6)-fructosidase (EC 3.2.1.154); alpha-glucosidase (EC 3.2.1.20) [Homo sapiens GANC, GAA, MGAM; Mus musculus Ganc, Gaa; Saccharomyces cerevisiae S288C MAL12, MAL32; Escherichia coli K-12 malZ]; beta-glucosidase (EC 3.2.1.21) [Homo sapiens GBA3; Escherichia coli K-12 bglX; Arabidopsis thaliana BGLU1, BGLU2, BGLU3, BGLU4, BGLU5, BGLU6, BGLU7, BGLU8, BGLU9, BGLU10, BGLU11, BGLU12]; alpha-galactosidase (EC 3.2.1.22) [Homo sapiens GLA, MYORG; Mus musculus Gla, Myorg; Escherichia coli K-12 melA; Arabidopsis thaliana AGAL1, AGAL2, AGAL3; Bacillus subtilis subsp. subtilis str. 168 melA]; beta-fructofuranosidase (EC 3.2.1.26) [Saccharomyces cerevisiae S288C SUC2; Arabidopsis thaliana CINV1, CINV2, CWINV1, CWINV2, CWINV4, CWINV5, BFRUCT3, BFRUCT4, INVA, INVB, INVC, INVD; Bacillus subtilis subsp. subtilis str. 168 sacA]; alpha,alpha-trehalase (EC 3.2.1.28) [Homo sapiens TREH; Mus musculus Treh; Saccharomyces cerevisiae S288C ATH1, NTH1, NTH2; Escherichia coli K-12 treA, treF; Arabidopsis thaliana TRE1]; glucan 1,4-alpha-glucosidase (EC 3.2.1.3) [Homo sapiens MGAM2; Saccharomyces cerevisiae S288C SGA1]; sucrose alpha-glucosidase (EC 3.2.1.48) [Homo sapiens SI; Mus musculus Sis]; 2,6-beta-fructan 6-levanbiohydrolase (EC 3.2.1.64) [Bacillus subtilis subsp. subtilis str. 168 levB]; levanase (EC 3.2.1.65); inulinase (EC 3.2.1.7); glucan 1,6-alpha-glucosidase (EC 3.2.1.70); endo-1,4-beta-xylanase (EC 3.2.1.8) [Arabidopsis thaliana XYN1, XYN2, XYN3, XYN4, At4g33820, XYN5; Bacillus subtilis subsp. subtilis str. 168 xynA]; fructan beta-fructosidase (EC 3.2.1.80) [Arabidopsis thaliana CWINV3, CWINV6; Bacillus subtilis subsp. subtilis str. 168 sacC]; glucan 1,3-alpha-glucosidase (EC 3.2.1.84) [Arabidopsis thaliana PSL5]; sucrose 6-phosphate hydrolase (EC 3.2.1.B3); phloretin hydrolase (EC 3.7.1.4); levansucrase (EC 2.4.1.10) [Bacillus subtilis subsp. subtilis str. 168 sacB]; 1,4-alpha-glucan 6-alpha-glucosyltransferase (EC 2.4.1.24); alpha-(1->3) branching sucrase (EC 2.4.1.362); amylosucrase (EC 2.4.1.4); inulosucrase (EC 2.4.1.9); sucrose:sucrose fructosyltransferase (EC 2.4.1.99)
   note: natural substrates
   ids: KEGG R00801,R00802,R06087,R06088; MetaCyc 3.2.1.48-RXN; SABIO-RK 1146,1147; BRENDA BS259710,BS322529,BS370071,BS374678
48. melibiose + H2O = D-galactose + D-glucose
   enzyme: alpha-galactosidase (EC 3.2.1.22) [Homo sapiens GLA, MYORG; Mus musculus Gla, Myorg; Escherichia coli K-12 melA; Arabidopsis thaliana AGAL1, AGAL2, AGAL3; Bacillus subtilis subsp. subtilis str. 168 melA]; alpha,alpha-trehalase (EC 3.2.1.28) [Homo sapiens TREH; Mus musculus Treh; Saccharomyces cerevisiae S288C ATH1, NTH1, NTH2; Escherichia coli K-12 treA, treF; Arabidopsis thaliana TRE1]
   note: α-galactosidase catalyzes the hydrolysis of terminal, non-reducing α-D-galactose residues in α-D-galactosides, including galactose oligosaccharides, galactomannans and galactolipids. It also hydrolyses α-D-fucosides.; natural substrates
   ids: KEGG R01101,R06091; MetaCyc ALPHAGALACTOSID-RXN; SABIO-RK 1363; BRENDA BS115540,BS371039,BS373800,BS373801
49. ATP + D-tagatose 6-phosphate = ADP + D-tagatose 1,6-bisphosphate
   enzyme: 6-phosphofructokinase (EC 2.7.1.11) [Homo sapiens PFKL, PFKM, PFKP; Mus musculus Pfkl, Pfkm, Pfkp; Saccharomyces cerevisiae S288C PFK1, PFK2; Escherichia coli K-12 pfkA, pfkB; Arabidopsis thaliana PFK1, PFK2, PFK3, PFK4, PFK5, PFK6, PFK7; Bacillus subtilis subsp. subtilis str. 168 pfkA]; tagatose-6-phosphate kinase (EC 2.7.1.144); 1-phosphofructokinase (EC 2.7.1.56) [Escherichia coli K-12 fruK; Bacillus subtilis subsp. subtilis str. 168 fruK]
   note: natural substrates
   ids: KEGG R03236; MetaCyc TAGAKIN-RXN; SABIO-RK 3059; BRENDA BR47754
50. ATP + 2-dehydro-3-deoxy-D-galactonate = ADP + 2-dehydro-3-deoxy-6-phospho-D-galactonate
   enzyme: 2-dehydro-3-deoxyglucono/galactono-kinase (EC 2.7.1.178); 2-dehydro-3-deoxygalactonokinase (EC 2.7.1.58) [Escherichia coli K-12 dgoK]
   note: natural substrates
   ids: KEGG R03387; MetaCyc DEHYDDEOXGALACTKIN-RXN; BRENDA BR47788
51. D-galactono-1,5-lactone + H2O = D-galactonate
   enzyme: gluconolactonase (EC 3.1.1.17) [Homo sapiens RGN; Mus musculus Rgn]; 1,4-lactonase (EC 3.1.1.25); no enzyme assigned
   note: natural substrates
   ids: KEGG R03034; MetaCyc GALACTONOLACTONASE-RXN; SABIO-RK 12005; BRENDA BS381743
52. ATP + alpha-D-Glucose <=> ADP + alpha-D-Glucose 6-phosphate
   enzyme: glucokinase (EC 2.7.1.2) [Saccharomyces cerevisiae S288C EMI2, GLK1; Escherichia coli K-12 glk; Bacillus subtilis subsp. subtilis str. 168 glcK]; hexokinase (EC 2.7.1.1) [Homo sapiens HKDC1, HK1, HK2, HK3, GCK; Mus musculus Hkdc1, Hk1, Hk2, Hk3, Gck; Saccharomyces cerevisiae S288C HXK1, HXK2; Arabidopsis thaliana HXK1, HXK2, HXK3, At3g20040, At1g47840, At4g37840]
   note: natural substrates
   ids: KEGG R01786; SABIO-RK 10
53. 2-dehydro-3-deoxy-6-phospho-D-galactonate = pyruvate + D-glyceraldehyde 3-phosphate
   enzyme: 2-dehydro-3-deoxy-phosphogluconate aldolase (EC 4.1.2.14) [Escherichia coli K-12 eda; Bacillus subtilis subsp. subtilis str. 168 kdgA]; 2-dehydro-3-deoxy-6-phosphogalactonate aldolase (EC 4.1.2.21) [Escherichia coli K-12 dgoA]; 2-dehydro-3-deoxy-phosphogluconate/2-dehydro-3-deoxy-6-phosphogalactonate aldolase (EC 4.1.2.55)
   note: natural substrates
   ids: KEGG R01064; MetaCyc DEHYDDEOXPHOSGALACT-ALDOL-RXN; BRENDA BR353
Gene names in square brackets are Swiss-Prot proteins with that EC number.